hemolysin
KEGG ortholog K11016
Symbol: shlA, hhdA, hpmA

## Pathways
Bacterial secretion system (map03070)

## Functional classification
KEGG Orthology (KO) > Brite Hierarchies > Protein families: signaling and cellular processes > Secretion system
KEGG Orthology (KO) > Brite Hierarchies > Protein families: signaling and cellular processes > Bacterial toxins
Secretion system > Type V secretion system > Two-partner secretion (TPS) family
Bacterial toxins > Type II toxins: Membrane damaging toxins > Pore-forming toxins, Other

## References
Henderson IR et al. Type V protein secretion pathway: the autotransporter story. Microbiol Mol Biol Rev 68:692-744 (2004) doi:10.1128/MMBR.68.4.692-744.2004
Brillard J et al. The PhlA hemolysin from the entomopathogenic bacterium Photorhabdus luminescens belongs to the two-partner secretion family of hemolysins. J Bacteriol 184:3871-8 (2002) doi:10.1128/JB.184.14.3871-3878.2002
